# isopentenyl phosphate kinase
KEGG ortholog K06981
Symbol: ipk
EC: 2.7.4.26

Reactions catalysed:
- ATP + Isopentenyl phosphate <=> ADP + Isopentenyl diphosphate (R10093)

Pathways:
- Terpenoid backbone biosynthesis (map00900)
- Metabolic pathways (map01100)
- Biosynthesis of secondary metabolites (map01110)

Modules:
- C5 isoprenoid biosynthesis, mevalonate pathway, archaea (M00849)

Functional classification:
- Enzymes > 2. Transferases > 2.7  Transferring phosphorus-containing groups > 2.7.4  Phosphotransferases with a phosphate group as acceptor > 2.7.4.26  isopentenyl phosphate kinase

Genes in model organisms:
- Arabidopsis thaliana (thale cress): AT1G26640
- Oryza sativa japonica (Japanese rice): 4326891

Cross-references:
- COG: COG1608

References:
- Grochowski LL et al. Methanocaldococcus jannaschii uses a modified mevalonate pathway for biosynthesis of isopentenyl diphosphate. J Bacteriol 188:3192-8 (2006) doi:10.1128/JB.188.9.3192-3198.2006
- Henry LK et al. Orthologs of the archaeal isopentenyl phosphate kinase regulate terpenoid production in plants. Proc Natl Acad Sci U S A 112:10050-5 (2015) doi:10.1073/pnas.1504798112
